# STXBP4
Type: protein
Organism: Homo sapiens
Identifier: Q6ZWJ1
Protein name: Syntaxin-binding protein 4

Curated causal relations that act on it:
AKT2 (RAC-beta serine/threonine-protein kinase) down-regulates the activity of STXBP4 by phosphorylation at Ser99 (GAKLRLEsAWEIAFI).
  Evidence (PMID 15753124; Cricetulus griseus, CHO cell): Akt2 phosphorylates Synip to regulate docking and fusion of GLUT4-containing vesicles. These data demonstrate that insulin activation of Akt2 specifically regulates the docking/fusion step of GLUT4-containing vesicles at the plasma membrane through the regulation of Synip phosphorylation and Synip-Syntaxin4 interaction.Thus, our data demonstrate that insulin-stimulated Akt2-dependent phosphorylation of Synip on serine residue 99 results in reduced binding interactions between Synip and Syntaxin4.